Reaction: NADH + (8Z,11Z,14Z,17Z)-eicosatetraenoyl-CoA + H(+) + O2 = (5Z,8Z,11Z,14Z,17Z)-eicosapentaenoyl-CoA + NAD(+) + 2 H2O
Mass and charge balanced.

The same reaction in each source database:
- BiGG: 2 H2O H2O + Nicotinamide adenine dinucleotide + Timnodonyl coenzyme A = H+ + Nicotinamide adenine dinucleotide - reduced + O2 O2 + Eicosatetranoyl coenzyme A
- VMH: O2 + h + Nicotinamide adenine dinucleotide - reduced + eicosatetranoyl coenzyme A => 2 Water + Nicotinamide adenine dinucleotide + timnodonyl coenzyme A

Names: Fatty acyl-CoA desaturase (n-C20:4CoA -> n-C20:5CoA)

Source identifiers: BiGG DESAT20_2, VMH DESAT20_2
MetaNetX MNXR97251
